dedicator of cytokinesis protein 9/10/11
KEGG ortholog K21853
Symbol: DOCK9_10_11

Diseases
X-linked multisystem autoinflammatory disease with immune dysregulation (H02656)

Functional classification
KEGG Orthology (KO) > Brite Hierarchies > Protein families: genetic information processing > Membrane trafficking
Membrane trafficking > Others > Rho GTPase associated proteins > Rho guanine nucleotide exchange factors (GEFs)

Genes in model organisms
Homo sapiens (human): DOCK11, DOCK9, DOCK10
Mus musculus (house mouse): Dock9, Dock10, Dock11
Drosophila melanogaster (fruit fly): Ziz
Caenorhabditis elegans (nematode): F22G12.5
Rattus norvegicus (rat): Dock9, Dock10, Dock11
Danio rerio (zebrafish): dock10, dock9b, zmp:0000001200, dock11

Cross-references
GO: 0005085

References
Meller N et al. Zizimin1, a novel Cdc42 activator, reveals a new GEF domain for Rho proteins. Nat Cell Biol 4:639-47 (2002) doi:10.1038/ncb835
Yelo E et al. Dock10, a novel CZH protein selectively induced by interleukin-4 in human B lymphocytes. Mol Immunol 45:3411-8 (2008) doi:10.1016/j.molimm.2008.04.003
Lin Q et al. Identification of a DOCK180-related guanine nucleotide exchange factor that is capable of mediating a positive feedback activation of Cdc42. J Biol Chem 281:35253-62 (2006) doi:10.1074/jbc.M606248200
